Organism: Homo sapiens
Type: enzyme
EC: 3.1.3.106
Location: Secreted (Probable)
General function: Involved in acid phosphatase activity
Specific function: Hydrolyzes lysophosphatidic acid to monoacylglycerol.
Domains: Acid_phosphat_A (PF00328)

Reactions:
A phosphate monoester + Water = an alcohol + Phosphate (experimental data)
reaction R00548 (experimental data)

Associated metabolites:
LysoPA(0:0/16:0); LysoPA(0:0/18:0); LysoPA(0:0/18:1(9Z)); LysoPA(0:0/18:2(9Z,12Z)); LysoPA(16:0/0:0); LysoPA(18:0/0:0); LysoPA(18:1(9Z)/0:0); LysoPA(18:2(9Z,12Z)/0:0); Flavin mononucleotide; Riboflavin; Phosphate; Tartaric acid; 4-Nitrophenol; Water; MG(0:0/20:4(5Z,8Z,11Z,14Z)/0:0); MG(18:0/0:0/0:0); MG(0:0/14:0/0:0); MG(0:0/14:1(9Z)/0:0); MG(0:0/15:0/0:0); MG(0:0/16:0/0:0); MG(0:0/16:1(9Z)/0:0); MG(0:0/18:0/0:0); MG(0:0/18:1(11Z)/0:0); MG(0:0/18:1(9Z)/0:0); MG(0:0/18:2(9Z,12Z)/0:0); MG(0:0/18:3(6Z,9Z,12Z)/0:0); MG(0:0/18:3(9Z,12Z,15Z)/0:0); MG(0:0/18:4(6Z,9Z,12Z,15Z)/0:0); MG(0:0/20:0/0:0); MG(0:0/20:1(11Z)/0:0); MG(0:0/20:2(11Z,14Z)/0:0); MG(0:0/20:3(11Z,14Z,17Z)/0:0); MG(0:0/20:3(5Z,8Z,11Z)/0:0); MG(0:0/20:3(8Z,11Z,14Z)/0:0); MG(0:0/20:4(8Z,11Z,14Z,17Z)/0:0); MG(0:0/20:5(5Z,8Z,11Z,14Z,17Z)/0:0); MG(0:0/22:0/0:0); MG(0:0/22:1(13Z)/0:0); MG(0:0/22:2(13Z,16Z)/0:0); MG(0:0/22:4(7Z,10Z,13Z,16Z)/0:0); MG(0:0/22:5(4Z,7Z,10Z,13Z,16Z)/0:0); MG(0:0/22:5(7Z,10Z,13Z,16Z,19Z)/0:0); MG(0:0/22:6(4Z,7Z,10Z,13Z,16Z,19Z)/0:0); MG(0:0/24:0/0:0); MG(0:0/24:1(15Z)/0:0); MG(0:0/24:6(6Z,9Z,12Z,15Z,18Z,21Z)/0:0); MG(14:0/0:0/0:0); MG(14:1(9Z)/0:0/0:0); MG(15:0/0:0/0:0); MG(16:0/0:0/0:0); MG(16:1(9Z)/0:0/0:0); MG(18:1(11Z)/0:0/0:0); MG(18:1(9Z)/0:0/0:0); MG(18:2(9Z,12Z)/0:0/0:0); MG(18:3(6Z,9Z,12Z)/0:0/0:0); MG(18:3(9Z,12Z,15Z)/0:0/0:0); MG(18:4(6Z,9Z,12Z,15Z)/0:0/0:0); MG(20:0/0:0/0:0); MG(20:1(11Z)/0:0/0:0); MG(20:2(11Z,14Z)/0:0/0:0); MG(20:3(11Z,14Z,17Z)/0:0/0:0); MG(20:3(5Z,8Z,11Z)/0:0/0:0); MG(20:3(8Z,11Z,14Z)/0:0/0:0); MG(20:4(5Z,8Z,11Z,14Z)/0:0/0:0); MG(20:4(8Z,11Z,14Z,17Z)/0:0/0:0); MG(20:5(5Z,8Z,11Z,14Z,17Z)/0:0/0:0); MG(22:0/0:0/0:0); MG(22:1(13Z)/0:0/0:0); MG(22:2(13Z,16Z)/0:0/0:0); MG(22:4(7Z,10Z,13Z,16Z)/0:0/0:0); MG(22:5(4Z,7Z,10Z,13Z,16Z)/0:0/0:0); MG(22:5(7Z,10Z,13Z,16Z,19Z)/0:0/0:0); MG(22:6(4Z,7Z,10Z,13Z,16Z,19Z)/0:0/0:0); MG(24:0/0:0/0:0); MG(24:1(15Z)/0:0/0:0); MG(24:6(6Z,9Z,12Z,15Z,18Z,21Z)/0:0/0:0); LysoPA(O-18:0/0:0); LysoPA(P-16:0/0:0)

Pathways:
Riboflavin metabolism (map00740)

Gene Ontology:
Biological process: lipid metabolic process
Cellular component: extracellular region; mitochondrion
Function: catalytic activity; hydrolase activity; phosphoric ester hydrolase activity; phosphatase activity; hydrolase activity, acting on ester bonds; acid phosphatase activity
Molecular function: acid phosphatase activity

References:
PMID 14702039, PMID 15489334, PMID 16710414, PMID 12975309, PMID 15340161, PMID 10506173, PMID 12010880

Protein: Lysophosphatidic acid phosphatase type 6 (gene ACP6, UniProt Q9NPH0, HMDBP07315, locus 1q21); also called Acid phosphatase 6, lysophosphatidic, Acid phosphatase-like protein 1, PACPL1